2,4-nonadienal
Rattus norvegicus, Comparative Toxicogenomics Database, MeSH C412886

Interactions in context:
- [AKR1B8 protein co-treated with NADP] affects the reduction of 2,4-nonadienal (PMID 18845131)
- [PTGR1 protein co-treated with NADP] affects the reduction of 2,4-nonadienal (PMID 11524419)
